# IL17A
Organism: Homo sapiens
Protein name: Interleukin-17A

Receptors in cell-cell communication lists:
1. IL17RA (Interleukin-17 receptor A): listed by Baccin 2019 (via LIANA), CellTalkDB, ConnectomeDB2025, Guide to Pharmacology (via LIANA), HPMR (via LIANA), Kirouac 2010 (via LIANA), LRdb, NicheNet v1, NicheNet v2, OmniPath ligrecextra, Pavlicev 2017, Qiao 2014, Ramilowski 2015, connectomeDB2020, iTALK; secreted ligand; literature supported; stimulation; cytokine; PMID 9367539, 18684971, 11058597, 36260993, 28827714, 23695682, 35863378, 33961781, 17911633, 19838198
2. IL17RC (Interleukin-17 receptor C): listed by Baccin 2019 (via LIANA), CellTalkDB, ConnectomeDB2025, Guide to Pharmacology (via LIANA), LRdb, NicheNet v1, NicheNet v2, OmniPath ligrecextra, Qiao 2014, Ramilowski 2015, connectomeDB2020, iTALK; secreted ligand; literature supported; stimulation; cytokine; PMID 18684971, 17911633, 35863378, 19838198, 36260993
3. IL17RA+IL17RC: listed by CellChatDB (via LIANA), CellChatDB v2, CellPhoneDB (via LIANA), Cellinker (via LIANA), ICELLNET (via LIANA), ICELLNET v2, OmniPath ligrecextra; IL17 signalling; secreted signaling; KEGG: hsa04060; Cytokine: IL17 family; stimulation; PMID 24011563, 32024054, 19838198, 9367539, 25204502
4. IL17RD (Interleukin-17 receptor D): listed by ConnectomeDB2025; inferred from the human pair; PMID 31175175